A KEGG ortholog group

Functional classification
* KEGG Orthology (KO) > Not Included in Pathway or Brite > Unclassified: metabolism > Enzymes with EC numbers
* Enzymes > 1. Oxidoreductases > 1.14  Acting on paired donors, with incorporation or reduction of molecular oxygen > 1.14.19  With oxidation of a pair of donors resulting in the reduction of O2 to two molecules of water > 1.14.19.28  this ortholog

Name of this ortholog: sn-1 stearoyl-lipid 9-desaturase
KEGG ortholog K23054
Symbol: desC
EC: 1.14.19.28

Genes in model organisms
* Synechocystis sp. PCC 6803: desC(des9)

Cross-references
* COG: COG1398

References
* Sakamoto T et al. delta 9 Acyl-lipid desaturases of cyanobacteria. Molecular cloning and substrate specificities in terms of fatty acids, sn-positions, and polar head groups. J Biol Chem 269:25576-80 (1994) PMID:7929259
